ANGPT4: pathway-derived functional interactions
Reactome functional interaction network. Organism: Homo sapiens.

- ANGPT4 inhibits (-) and is acted on by [activation, inhibition] AGTR1, ETS1, FGF2, FOXO1.
- ANGPT4 is functionally linked, without direction, to [same complex, shared input] TEK.
- ANGPT4 is functionally linked, without direction, to [same reaction] F2.